RHEA:55100: 3-oxopentanoyl-[ACP] + NADPH + H(+) = (3R)-hydroxypentanoyl-[ACP] + NADP(+)

Left side:
- 3-oxopentanoyl-[ACP]: GENERIC:9939; reactive part 3-oxopentanoyl-pantetheine-4-phosphorylserine residue (CHEBI:78818)
- NADPH [NADPH(4−)]: CHEBI:57783; formula C21H26N7O17P3, charge -4; SMILES NC(=O)C1=CN([C@@H]2O[C@H](COP(=O)([O-])OP(=O)([O-])OC[C@H]3O[C@@H](n4cnc5c(N)ncnc54)[C@H](OP(=O)([O-])[O-])[C@@H]3O)[C@@H](O)[C@H]2O)C=CC1
- H(+) [hydron]: CHEBI:15378; formula H, charge 1; SMILES [H+]
Right side:
- (3R)-hydroxypentanoyl-[ACP]: GENERIC:14091; reactive part O-(S-3R-hydroxypentanoylpantetheine-4'-phosphoryl)-L-serine residue (CHEBI:78983)
- NADP(+) [NADP(3−)]: CHEBI:58349; formula C21H25N7O17P3, charge -3; SMILES NC(=O)c1ccc[n+]([C@@H]2O[C@H](COP(=O)([O-])OP(=O)([O-])OC[C@H]3O[C@@H](n4cnc5c(N)ncnc54)[C@H](OP(=O)([O-])[O-])[C@@H]3O)[C@@H](O)[C@H]2O)c1
Reaction SMILES (left to right): *N[C@@H](COP(=O)([O-])OCC(C)(C)[C@@H](O)C(=O)NCCC(=O)NCCSC(=O)CC(=O)CC)C(*)=O.NC(=O)C1=CN([C@@H]2O[C@H](COP(=O)([O-])OP(=O)([O-])OC[C@H]3O[C@@H](N4C=NC5=C4N=CN=C5N)[C@H](OP(=O)([O-])[O-])[C@@H]3O)[C@@H](O)[C@H]2O)C=CC1.[H+]>>*N[C@@H](COP(=O)([O-])OCC(C)(C)[C@@H](O)C(=O)NCCC(=O)NCCSC(=O)C[C@H](O)CC)C(*)=O.NC(=O)C1=CC=C[N+]([C@@H]2O[C@H](COP(=O)([O-])OP(=O)([O-])OC[C@H]3O[C@@H](N4C=NC5=C4N=CN=C5N)[C@H](OP(=O)([O-])[O-])[C@@H]3O)[C@@H](O)[C@H]2O)=C1
Status: approved, chemically balanced.

Enzymes curated in Swiss-Prot (1 proteins, 1 organisms):
- Escherichia coli (strain K12): fabG, 3-oxoacyl-[acyl-carrier-protein] reductase FabG (P0AEK2; physiological direction left-to-right; experimental; PMID:10629181)

Literature: PMID:30327559, PMID:10629181, PMID:13715907, PMID:26571352
